A tailoring enzyme of natural product biosynthesis.

Cofactors: Heme, Fe
Auxiliary enzymes: Cytochrome P450 oxidoreductase (Cytochrome P450 oxidoreductase)
GenPept ID was identified via CDS ID LC761678 from SI of Enz Micro Tech paper

Reaction 1: hydroxylation. Modifies various cadinane-type sesquiterpenoids
  C=C1CC[C@H](C(C)C)C2C=C(C)CCC12 => C=C1CC[C@H](C(C)C)C2C=C(C)[C@H](O)CC12 (Hydroxylation of gamma-cadinene, leading to 3alpha-hydroxy-gamma-cadinene) [intermediate]
  CC1=CC2[C@@H](C(C)C)CC[C@H](C)[C@]2(O)CC1 => CC1=CC2[C@@H](C(C)C)CC[C@H](C)[C@]2(O)C[C@H]1O (Hydroxylation of epicubenol, leading to 3alpha-hydroxy-epicubenol) [intermediate]
  reaction SMARTS: [#6:1]1-[#6:2](-[#6:11])=[#6:3]-[#6:4]2-[#6@@:7](\[#6:13](-[#6:15])-[#6:14])-[#6:10]-[#6:9]-[#6:8](~[#6:12])-[#6:5]-2-[#6:6]-1>>[#6@@:1]1(\[#8])-[#6:2](-[#6:11])=[#6:3]-[#6:4]2-[#6@@:7](\[#6:13](-[#6:15])-[#6:14])-[#6:10]-[#6:9]-[#6:8](~[#6:12])-[#6:5]-2-[#6:6]-1
  evidence: Heterologous expression, In vitro assay; doi:10.1016/j.enzmictec.2025.110658

References: doi:10.1016/j.enzmictec.2025.110658

The enzyme is CYP502B15, Cytochrome P450 (MITE MITE0000218; uniprot UPI002B2D1BA0, genpept BED42923.1).